(S)-methioninol + NAD(+) + H2O = 1-hydroxy-4-(methythio)butan-2-one + NH4(+) + NADH + H(+)
Rhea reaction RHEA:76811

Left side:
- (S)-methioninol [(S)-methioninol(1+)]: CHEBI:195450; formula C5H14NOS, charge 1; SMILES CSCC[C@H]([NH3+])CO
- NAD(+) [NAD(1−)]: CHEBI:57540; formula C21H26N7O14P2, charge -1; SMILES NC(=O)c1ccc[n+]([C@@H]2O[C@H](COP(=O)([O-])OP(=O)([O-])OC[C@H]3O[C@@H](n4cnc5c(N)ncnc54)[C@H](O)[C@@H]3O)[C@@H](O)[C@H]2O)c1
- H2O [water]: CHEBI:15377; formula H2O, charge 0; SMILES O
Right side:
- 1-hydroxy-4-(methythio)butan-2-one: CHEBI:195451; formula C5H10O2S, charge 0; SMILES CSCCC(=O)CO
- NH4(+) [ammonium]: CHEBI:28938; formula H4N, charge 1; SMILES [NH4+]
- NADH [NADH(2−)]: CHEBI:57945; formula C21H27N7O14P2, charge -2; SMILES NC(=O)C1=CN([C@@H]2O[C@H](COP(=O)([O-])OP(=O)([O-])OC[C@H]3O[C@@H](n4cnc5c(N)ncnc54)[C@H](O)[C@@H]3O)[C@@H](O)[C@H]2O)C=CC1
- H(+) [hydron]: CHEBI:15378; formula H, charge 1; SMILES [H+]
Reaction SMILES (left to right): CSCC[C@H]([NH3+])CO.NC(=O)C1=CC=C[N+]([C@@H]2O[C@H](COP(=O)([O-])OP(=O)([O-])OC[C@H]3O[C@@H](N4C=NC5=C4N=CN=C5N)[C@H](O)[C@@H]3O)[C@@H](O)[C@H]2O)=C1.[H]O[H]>>CSCCC(=O)CO.[H][N+]([H])([H])[H].NC(=O)C1=CN([C@@H]2O[C@H](COP(=O)([O-])OP(=O)([O-])OC[C@H]3O[C@@H](N4C=NC5=C4N=CN=C5N)[C@H](O)[C@@H]3O)[C@@H](O)[C@H]2O)C=CC1.[H+]
Status: approved, chemically balanced.
Comment: Published in: Itoh, N., Yachi, C. and Kudome, T. Determining a novel NAD+-dependent amine dehydrogenase with a broad substrate range from Streptomyces virginiae IFO 12827: purification and characterization. Journal of Molecular Catalysis B: Enzymatic 10 (2000) 281–290. DOI:10.1016/S1381-1177(00)00111-9

Enzymes curated in Swiss-Prot (1 proteins, 1 organisms):
- Streptomyces virginiae (Streptomyces cinnamonensis): ADK75_29445, Amine dehydrogenase (A0A0L8M630; experimental)
